MARCHF8 (Homo sapiens): relations recorded in Comparative Toxicogenomics Database
Pathway Commons computed the links between genes from records about chemicals. Many just mean that two genes share a chemical or a treatment in the cited papers.

MARCHF8 is affected by 17beta-estradiol [PMID 31614463]; Arsenic [PMID 25304211]; CGP 52608 [PMID 28238834]; N(alpha)-methyl-L-tryptophan [PMID 31054353]; aflatoxin B1 [PMID 27153756, 30157460]; aristolochic acid A [PMID 33212167]; benzo[a]pyrene [PMID 27901495, 30157460]; benzo[a]pyrene diol epoxide I [PMID 19150397]; bisphenol A [PMID 29275510]; cadmium atom [PMID 35301059]; cisplatin [PMID 27392435]; doxorubicin [PMID 29803840]; ethyl methanesulfonate [PMID 23649840]; formaldehyde [PMID 23649840]; methyl methanesulfonate [PMID 23649840]; methylmercury chloride [PMID 28001369]; sunitinib [PMID 31533062].
MARCHF8 is in a complex with RORA.